SynGO synapse annotation of Dvl1
GO-CAM causal activity model. Organism: Mus musculus.
Rationale: Exposure of mossy fibre neurons to Wnt7-containing culture medium derived from cerebellar granule cells increases the density of VAMP2, synapsin 1 and Bassoon puncta along axons. This is supported by an increase in the number of recycling synaptic vesicle sites as identified using antibodies against synaptotagmin-1 or FM1-43 labelling. Conversely, VAMP2 puncta and number of recycling synaptic vesicle sites were significantly decreased in Dvl1 mutant mice or when Wnt7b signalling was interrupted by treatment with the Wnt inhibitor Sfrp-1. Dvl1 mutant mice further showed a decrease in the amount of synapsin 1 accumulating at cerebellar glomerular rosettes. 27/3/2017 Pim - Since Dvl1 is a presumed scaffold of developing synapses I agree to (1) not select the "regulates ..." option and to (2) not advise a second annotation against "Wnt sinaling pathway in the presynapse" (Dvl1 does not signal).. Experimental description: Materials and Methods "Basilar pontine nuclei from wild-type, Dvl1 mutant, or Wnt7a-/-;Dvl1-/- mutant mice were dissected from newborn or P1 pups, cut into 100-μm2 explants, and cultured in 16-well LabTeck chamber slides, as previously described".

Annotated activities:
1. activity of Dvl1 [cell-based assay, immunodetection assay, knockout, patch-clamp recording, wide-field fluorescence microscopy: PMID 16818724]
   part of: presynapse assembly (occurs in cerebellum) [PMID 16818724]

Gene products: Dvl1